Altered, Protein Production leads to Decreased, Apoptosis (Epithelial Cells)
Key event relationship 1304, AOP-Wiki
Upstream event: Altered, Protein Production
Downstream event: Decreased, Apoptosis (Epithelial Cells)

Part of:
- Estrogen receptor activation leading to breast cancer (AOP 200)